TGS1 (trimethylguanosine synthase 1)
Signalling relations curated in SPIKE. Organism: Homo sapiens.

Interacts with: COIL (IP) [PMID 16713569]; EED (IP) [PMID 16713569]; PPARG [PMID 11517327]